Erbium
Homo sapiens, Comparative Toxicogenomics Database, MeSH D004871

Interactions in context:
- Erbium inhibits the reaction [CACNA1G protein results in increased transport of Barium] (PMID 12163980)
